An enzyme class
Reactions measured:
- 3 NADH + H+ + Cr(VI) <-> 3 NAD+ + Cr(III)

EC 1.16.1, With NAD(+) or NADP(+) as acceptor (SABIO-RK enzyme)
Class: Oxidoreductases > Oxidizing metal ions > With NAD(+) or NADP(+) as acceptor